gibberellin A9 (cpd40354) in ModelSEED biochemistry

formula C19H23O4, charge -1; SMILES C=C1C[C@]23C[C@H]1CC[C@H]2[C@@]12CCC[C@@](C)(C(=O)O1)[C@H]2[C@@H]3C(=O)[O-]; InChIKey MHVYWTXXZIFXDT-YGNOGLJPSA-M

Synonyms: (1R,2R,5R,8R,9S,10R,11R)-11-methyl-6-methylidene-16-oxo-15-oxapentacyclo[9.3.2.1(5,8).0(1,10).0(2,8)]heptadecane-9-carboxylate; (1R,4aR,4bR,7R,9aR,10S,10aR)-1-methyl-8-methylidene-13-oxododecahydro-4a,1-(epoxymethano)-7,9a-methanobenzo[a]azulene-10-carboxylate; 1beta-methyl-8-methylidene-13-oxo-4a,1alpha-epoxymethano-4aalpha,4bbeta-gibbane-10beta-carboxylate; GA9(1-); gibberellin A9 anion

ChEBI 73255

Formed in:
- 3 O2 + 5 H+ + Gibberellin A12 + 4 reduced [2Fe-2S]-[ferredoxin] <=> 4 H2O + CO2 + gibberellin A9 + 4 oxidized [2Fe-2S]-[ferredoxin] (rxn48917)
- 3 O2 + 2 2-Oxoglutarate + H+ + Gibberellin A12 => 2 H2O + 3 CO2 + 2 Succinate + gibberellin A9 (rxn54929)
- O2 + H+ + Gibberellin A24 => H2O + CO2 + gibberellin A9 (rxn54930)
Consumed in:
- S-Adenosyl-L-methionine + gibberellin A9 <=> S-Adenosyl-homocysteine + GA9 methyl ester (rxn50470)
- O2 + 2-Oxoglutarate + gibberellin A9 => CO2 + Succinate + GA41 (rxn56641)